Reaction: 2-Oxobutyrate + L-Kynurenine <-> Unknown + 4-(2-Aminophenyl)-2,4-dioxobutanoate (SABIO-RK)

Homo sapiens: kynurenine---oxoglutarate transaminase (EC 2.6.1.7), AADAT (Q8N5Z0). Source: Substrate specificity and structure of human aminoadipate aminotransferase/kynurenine aminotransferase II (PMID 18620547).
  - L-Kynurenine + 2-Oxobutyrate => 4-(2-Aminophenyl)-2,4-dioxobutanoate + Unknown; cofactor Pyridoxal phosphate; rate law Michaelis-Menten; recombinant; pH 7.4, 37 °C; Km(2-Oxobutyrate) 0.0127 ± 0.0021 M, concentration(unknown compound) 0.04 mg/ml, concentration(Pyridoxal phosphate) 4e-05 M, kcat/Km(2-Oxobutyrate) 273.3 M^-1 s^-1, kcat 3.482 ± 0.2083 s^-1, concentration(2-Oxobutyrate) 0.00047 to 0.06 M, concentration(L-Kynurenine) 0.01 M